Relations of Homo sapiens SLC9A1 in Recon X, through Pathway Commons
Pathway Commons derived these pairs by rule from the database's reactions. Any PMIDs belong to those reactions, and may not test the pair.

SLC9A1 catalyses a step that follows the step catalysed by ADA [PMID 2536298, 2581505, 7631746, 8199403, 8595899, 10444453 and 3 more]; AKR1A1 [PMID 2536298, 2581505, 7631746, 8199403, 8595899, 10444453 and 3 more]; AKR1B1 [PMID 2536298, 2581505, 7631746, 8199403, 8595899, 10444453 and 3 more]; ALDH1A3 [PMID 2536298, 2581505, 5498429, 7631746, 8199403, 8595899 and 2 more]; ALDH3A1 [PMID 2536298, 2581505, 5498429, 7631746, 8199403, 8595899 and 2 more]; ALDH3B1 [PMID 2536298, 2581505, 5498429, 7631746, 8199403, 8595899 and 2 more]; ALDH3B2 [PMID 2536298, 2581505, 5498429, 7631746, 8199403, 8595899 and 2 more]; AMPD1 [PMID 1400401, 2345176, 2536298, 2581505, 7631746, 8199403 and 3 more]; AMPD2 [PMID 1400401, 2345176, 2536298, 2581505, 7631746, 8199403 and 3 more]; AMPD3 [PMID 1400401, 2345176, 2536298, 2581505, 7631746, 8199403 and 3 more]; AOC1 [PMID 2051998, 2536298, 2581505, 3111885, 7040832, 7631746 and 16 more]; AOC2 [PMID 2536298, 2581505, 4156831, 7631746, 8199403, 8255365 and 12 more]; AOC3 [PMID 2051998, 2536298, 2581505, 3111885, 4156831, 7040832 and 23 more]; ATP1A1 [PMID 2430951, 2477373, 2536298, 2559024, 2581505, 2838329 and 20 more]; ATP1A2 [PMID 2430951, 2477373, 2536298, 2559024, 2581505, 2838329 and 20 more]; ATP1A3 [PMID 2430951, 2477373, 2536298, 2559024, 2581505, 2838329 and 20 more]; ATP1A4 [PMID 2430951, 2477373, 2536298, 2559024, 2581505, 2838329 and 20 more]; ATP1B1 [PMID 2430951, 2477373, 2536298, 2559024, 2581505, 2838329 and 20 more]; ATP1B2 [PMID 2430951, 2477373, 2536298, 2559024, 2581505, 2838329 and 20 more]; ATP1B3 [PMID 2430951, 2477373, 2536298, 2559024, 2581505, 2838329 and 20 more]; ATP1B4 [PMID 2536298, 2581505, 7631746, 7759094, 8199403, 8595899 and 6 more]; CDA [PMID 2536298, 2581505, 7631746, 7923172, 8001985, 8199403 and 6 more]; CLTRN [PMID 2536298, 2581505, 7631746, 7759094, 8199403, 8595899 and 8 more]; CTH [PMID 2536298, 2581505, 6461656, 7631746, 8199403, 8595899 and 4 more]; DCTD [PMID 2536298, 2581505, 7631746, 7642519, 7685356, 8199403 and 3 more].
SLC9A1 catalyses a step that follows the step catalysed by FTCD [PMID 2536298, 2581505, 7631746, 8199403, 8595899, 10444453 and 2 more]; GDA [PMID 2536298, 2581505, 7631746, 8199403, 8595899, 10075721 and 2 more]; GMPR [PMID 2536298, 2581505, 7631746, 8188226, 8199403, 8595899 and 3 more]; GMPR2 [PMID 2536298, 2581505, 7631746, 8188226, 8199403, 8595899 and 3 more]; GNPDA1 [PMID 2536298, 2581505, 7631746, 8199403, 8595899, 9714720 and 2 more]; GNPDA2 [PMID 2536298, 2581505, 7631746, 8199403, 8595899, 9714720 and 2 more]; HAL [PMID 2536298, 2581505, 7631746, 8199403, 8530107, 8595899 and 2 more]; HIBCH [PMID 2536298, 2581505, 3888072, 7631746, 8199403, 8595899 and 2 more]; HMBS [PMID 2536298, 2581505, 2875434, 7631746, 8199403, 8595899 and 2 more]; IDH1 [PMID 319948, 894284, 2536298, 2581505, 3003502, 4436326 and 6 more]; IDH2 [PMID 319948, 894284, 2536298, 2581505, 3003502, 4436326 and 6 more]; MAOA [PMID 2536298, 2581505, 4156831, 7631746, 8199403, 8255365 and 12 more]; MAOB [PMID 2536298, 2581505, 4156831, 7631746, 8199403, 8255365 and 12 more]; PNPO [PMID 2536298, 2581505, 6380540, 7631746, 8199403, 8595899 and 2 more]; RHBG [PMID 1417776, 2536298, 2581505, 7631746, 8199403, 8595899 and 6 more]; RPIA [PMID 2536298, 2581505, 6403048, 7631746, 8199403, 8595899 and 5 more]; RRM1 [PMID 1324004, 2206910, 2536298, 2581505, 7631746, 7759094 and 11 more]; RRM2 [PMID 1324004, 2206910, 2536298, 2581505, 7631746, 7759094 and 11 more]; RRM2B [PMID 1324004, 2206910, 2536298, 2581505, 7631746, 7759094 and 11 more]; SDS [PMID 2536298, 2581505, 7631746, 8199403, 8595899, 10444453 and 2 more]; SLC10A2 [PMID 2536298, 2581505, 6469982, 7592981, 7631746, 7759094 and 9 more]; SLC12A1 [PMID 2536298, 2581505, 7629105, 7631746, 7759094, 8199403 and 8 more]; SLC12A3 [PMID 2536298, 2581505, 7631746, 7759094, 8199403, 8528245 and 7 more]; SLC12A4 [PMID 2536298, 2581505, 7631746, 8199403, 8595899, 8663127 and 7 more]; SLC12A6 [PMID 2536298, 2581505, 7631746, 8199403, 8595899, 8663127 and 7 more].
SLC9A1 catalyses a step that follows the step catalysed by SLC12A7 [PMID 2536298, 2581505, 7631746, 8199403, 8595899, 8663127 and 7 more]; SLC13A1 [PMID 2536298, 2581505, 7631746, 7759094, 8199403, 8595899 and 5 more]; SLC13A2 [PMID 2536298, 2581505, 7631746, 7759094, 8199403, 8595899 and 7 more]; SLC13A3 [PMID 2536298, 2581505, 7631746, 7759094, 8199403, 8595899 and 5 more]; SLC13A4 [PMID 2536298, 2581505, 7631746, 7759094, 8199403, 8595899 and 5 more]; SLC13A5 [PMID 2536298, 2581505, 7631746, 7759094, 8199403, 8595899 and 7 more]; SLC17A1 [PMID 2536298, 2581505, 7631746, 7759094, 8199403, 8595899 and 7 more]; SLC17A2 [PMID 2536298, 2581505, 7631746, 7759094, 8199403, 8595899 and 7 more]; SLC17A3 [PMID 2536298, 2581505, 7631746, 7759094, 8199403, 8595899 and 7 more]; SLC17A4 [PMID 2536298, 2581505, 7631746, 7759094, 8199403, 8595899 and 7 more]; SLC1A1 [PMID 2536298, 2581505, 7631746, 7759094, 8199403, 8595899 and 4 more]; SLC1A2 [PMID 2536298, 2581505, 7631746, 7759094, 8199403, 8595899 and 4 more]; SLC1A4 [PMID 2536298, 2581505, 7631746, 7759094, 8199403, 8595899 and 6 more]; SLC1A5 [PMID 2536298, 2581505, 7631746, 7759094, 8199403, 8595899 and 4 more]; SLC1A6 [PMID 2536298, 2581505, 7631746, 7759094, 8199403, 8595899 and 4 more]; SLC1A7 [PMID 2536298, 2581505, 7631746, 7759094, 8199403, 8595899 and 4 more]; SLC20A1 [PMID 2536298, 2581505, 7631746, 7759094, 8199403, 8595899 and 7 more]; SLC22A5 [PMID 2536298, 2581505, 7631746, 7759094, 8199403, 8595899 and 10 more]; SLC23A1 [PMID 2536298, 2581505, 7631746, 7759094, 8199403, 8595899 and 11 more]; SLC24A2 [PMID 2536298, 2581505, 7631746, 7759094, 8199403, 8595899 and 9 more]; SLC24A3 [PMID 2536298, 2581505, 7631746, 7759094, 8199403, 8595899 and 9 more]; SLC25A20 [PMID 2536298, 2581505, 7631746, 7759094, 8199403, 8595899 and 4 more]; SLC27A2 [PMID 2536298, 2581505, 7631746, 7759094, 8199403, 8595899 and 6 more]; SLC27A3 [PMID 2536298, 2581505, 7631746, 7759094, 8199403, 8595899 and 6 more]; SLC27A4 [PMID 2536298, 2581505, 7631746, 7759094, 8199403, 8595899 and 6 more].
SLC9A1 catalyses a step that follows the step catalysed by SLC27A5 [PMID 2536298, 2581505, 7631746, 7759094, 8199403, 8595899 and 6 more]; SLC28A2 [PMID 2536298, 2581505, 7631746, 7759094, 8199403, 8595899 and 4 more]; SLC28A3 [PMID 2536298, 2581505, 7631746, 7759094, 8199403, 8595899 and 4 more]; SLC34A2 [PMID 2536298, 2581505, 7631746, 7759094, 8199403, 8595899 and 7 more]; SLC34A3 [PMID 2536298, 2581505, 7631746, 7759094, 8199403, 8595899 and 7 more]; SLC38A1 [PMID 1348489, 1376926, 2536298, 2581505, 7534987, 7631746 and 18 more]; SLC38A2 [PMID 1348489, 2536298, 2581505, 7534987, 7631746, 7759094 and 16 more]; SLC38A3 [PMID 2536298, 2581505, 7631746, 7759094, 8199403, 8595899 and 6 more]; SLC38A4 [PMID 1348489, 1376926, 2536298, 2581505, 7534987, 7631746 and 18 more]; SLC38A5 [PMID 2536298, 2581505, 7631746, 7759094, 8199403, 8595899 and 6 more]; SLC3A1 [PMID 2536298, 2581505, 7631746, 7759094, 8199403, 8595899 and 4 more]; SLC3A2 [PMID 1348489, 1376926, 2536298, 2581505, 7534987, 7631746 and 18 more]; SLC4A10 [PMID 2536298, 2581505, 7631746, 7759094, 8199403, 8595899 and 4 more]; SLC4A7 [PMID 2536298, 2581505, 7631746, 7759094, 8199403, 8595899 and 16 more]; SLC4A8 [PMID 2536298, 2581505, 7631746, 7759094, 8199403, 8595899 and 4 more]; SLC5A1 [PMID 1372904, 2490366, 2536298, 2581505, 7537337, 7631746 and 19 more]; SLC5A10 [PMID 1372904, 1415574, 2536298, 2581505, 7537337, 7631746 and 12 more]; SLC5A11 [PMID 1372904, 2536298, 2581505, 7537337, 7631746, 7759094 and 10 more]; SLC5A12 [PMID 1372904, 1415574, 2536298, 2581505, 7537337, 7631746 and 12 more]; SLC5A2 [PMID 1372904, 1415574, 2536298, 2581505, 7537337, 7631746 and 12 more]; SLC5A3 [PMID 1372904, 1415574, 2490366, 2536298, 2581505, 7537337 and 23 more]; SLC5A5 [PMID 1372904, 2490366, 2536298, 2581505, 7537337, 7631746 and 17 more]; SLC5A7 [PMID 2536298, 2581505, 7631746, 7759094, 8199403, 8595899 and 6 more]; SLC5A9 [PMID 1372904, 1415574, 2536298, 2581505, 7537337, 7631746 and 13 more]; SLC6A1 [PMID 2536298, 2581505, 7631746, 7759094, 8199403, 8595899 and 4 more].
SLC9A1 catalyses a step that follows the step catalysed by SLC6A11 [PMID 2536298, 2581505, 7631746, 7759094, 8199403, 8595899 and 4 more]; SLC6A12 [PMID 2536298, 2581505, 7631746, 7759094, 8199403, 8595899 and 4 more]; SLC6A13 [PMID 2536298, 2581505, 7631746, 7759094, 8199403, 8595899 and 4 more]; SLC6A14 [PMID 1348489, 1376926, 2536298, 2581505, 7534987, 7631746 and 21 more]; SLC6A2 [PMID 2536298, 2581505, 7631746, 7759094, 8199403, 8595899 and 4 more]; SLC6A20 [PMID 2536298, 2581505, 7631746, 7759094, 8199403, 8595899 and 8 more]; SLC6A3 [PMID 2536298, 2581505, 7631746, 7759094, 8199403, 8595899 and 4 more]; SLC6A4 [PMID 2536298, 2581505, 7631746, 7759094, 8199403, 8595899 and 4 more]; SLC6A5 [PMID 2536298, 2581505, 7631746, 7759094, 8199403, 8595899 and 4 more]; SLC6A6 [PMID 1324004, 2206910, 2536298, 2581505, 7631746, 7759094 and 11 more]; SLC6A7 [PMID 2536298, 2581505, 7631746, 7759094, 8199403, 8595899 and 4 more]; SLC6A8 [PMID 2536298, 2581505, 7631746, 7759094, 8199403, 8595899 and 4 more]; SLC7A1 [PMID 1348489, 1376926, 2536298, 2581505, 7534987, 7631746 and 18 more]; SLC7A2 [PMID 1348489, 1376926, 2536298, 2581505, 7534987, 7631746 and 18 more]; SLC7A3 [PMID 1348489, 1376926, 2536298, 2581505, 7534987, 7631746 and 18 more]; SLC7A5 [PMID 2536298, 2581505, 7631746, 7759094, 8199403, 8595899 and 5 more]; SLC7A6 [PMID 2536298, 2581505, 7631746, 7759094, 8199403, 8595899 and 7 more]; SLC7A7 [PMID 2536298, 2581505, 7631746, 7759094, 8199403, 8595899 and 6 more]; SLC7A9 [PMID 2536298, 2581505, 7631746, 7759094, 8199403, 8595899 and 4 more]; SLC8A2 [PMID 2484986, 2536298, 2581505, 7631746, 7759094, 8199403 and 5 more]; SLC9A2 [PMID 2536298, 2581505, 7631746, 7759094, 8199403, 8595899 and 3 more]; SLC9A3 [PMID 2536298, 2581505, 7631746, 7759094, 8199403, 8595899 and 3 more]; SLC9A4 [PMID 2536298, 2581505, 7631746, 7759094, 8199403, 8595899 and 3 more]; SLC9A7 [PMID 2536298, 2581505, 7631746, 7759094, 8199403, 8595899 and 5 more]; SLC9A8 [PMID 2536298, 2581505, 7631746, 7759094, 8199403, 8595899 and 5 more].
SLC9A1 catalyses a step that precedes the step catalysed by AKR1A1 [PMID 2536298, 2581505, 7631746, 8199403, 8595899, 10444453 and 4 more]; AKR1B1 [PMID 2536298, 2581505, 7631746, 8199403, 8595899, 10444453 and 3 more]; ATP1A1 [PMID 2430951, 2477373, 2536298, 2559024, 2581505, 2838329 and 20 more]; ATP1A2 [PMID 2430951, 2477373, 2536298, 2559024, 2581505, 2838329 and 20 more]; ATP1A3 [PMID 2430951, 2477373, 2536298, 2559024, 2581505, 2838329 and 20 more]; ATP1A4 [PMID 2430951, 2477373, 2536298, 2559024, 2581505, 2838329 and 20 more]; ATP1B1 [PMID 2430951, 2477373, 2536298, 2559024, 2581505, 2838329 and 20 more]; ATP1B2 [PMID 2430951, 2477373, 2536298, 2559024, 2581505, 2838329 and 20 more]; ATP1B3 [PMID 2430951, 2477373, 2536298, 2559024, 2581505, 2838329 and 20 more]; ATP1B4 [PMID 2536298, 2581505, 7631746, 7759094, 8199403, 8595899 and 6 more]; CLTRN [PMID 2536298, 2581505, 7631746, 7759094, 8199403, 8595899 and 8 more]; CTPS1 [PMID 2536298, 2581505, 7631746, 8199403, 8595899, 10444453 and 1 more]; DCTD [PMID 2536298, 2581505, 7631746, 7642519, 7685356, 8199403 and 3 more]; GLUL [PMID 2536298, 2581505, 7631746, 8199403, 8595899, 10444453 and 1 more]; HIBCH [PMID 2536298, 2581505, 3888072, 7631746, 8199403, 8595899 and 2 more]; LGSN [PMID 2536298, 2581505, 7631746, 8199403, 8595899, 10444453 and 1 more]; PNPO [PMID 2536298, 2581505, 6380540, 7631746, 8199403, 8595899 and 2 more]; RHBG [PMID 1417776, 2536298, 2581505, 7631746, 8199403, 8595899 and 6 more]; RPIA [PMID 2536298, 2581505, 6403048, 7631746, 8199403, 8595899 and 5 more]; RRM1 [PMID 1324004, 2206910, 2536298, 2581505, 7631746, 7759094 and 11 more]; RRM2 [PMID 1324004, 2206910, 2536298, 2581505, 7631746, 7759094 and 11 more]; RRM2B [PMID 1324004, 2206910, 2536298, 2581505, 7631746, 7759094 and 11 more]; SLC10A2 [PMID 2536298, 2581505, 6469982, 7592981, 7631746, 7759094 and 9 more]; SLC12A1 [PMID 2536298, 2581505, 7629105, 7631746, 7759094, 8199403 and 8 more]; SLC12A3 [PMID 2536298, 2581505, 7631746, 7759094, 8199403, 8528245 and 7 more].
SLC9A1 catalyses a step that precedes the step catalysed by SLC12A4 [PMID 2536298, 2581505, 7631746, 8199403, 8595899, 8663127 and 7 more]; SLC12A6 [PMID 2536298, 2581505, 7631746, 8199403, 8595899, 8663127 and 7 more]; SLC12A7 [PMID 2536298, 2581505, 7631746, 8199403, 8595899, 8663127 and 7 more]; SLC13A1 [PMID 2536298, 2581505, 7631746, 7759094, 8199403, 8595899 and 5 more]; SLC13A2 [PMID 2536298, 2581505, 7631746, 7759094, 8199403, 8595899 and 7 more]; SLC13A3 [PMID 2536298, 2581505, 7631746, 7759094, 8199403, 8595899 and 5 more]; SLC13A4 [PMID 2536298, 2581505, 7631746, 7759094, 8199403, 8595899 and 5 more]; SLC13A5 [PMID 2536298, 2581505, 7631746, 7759094, 8199403, 8595899 and 7 more]; SLC17A1 [PMID 2536298, 2581505, 7631746, 8199403, 8595899, 8815811 and 5 more]; SLC17A2 [PMID 2536298, 2581505, 7631746, 8199403, 8595899, 8815811 and 5 more]; SLC17A3 [PMID 2536298, 2581505, 7631746, 8199403, 8595899, 8815811 and 8 more]; SLC17A4 [PMID 2536298, 2581505, 7631746, 8199403, 8595899, 8815811 and 5 more]; SLC1A1 [PMID 2536298, 2581505, 7631746, 7759094, 8199403, 8595899 and 4 more]; SLC1A2 [PMID 2536298, 2581505, 7631746, 7759094, 8199403, 8595899 and 4 more]; SLC1A4 [PMID 2536298, 2581505, 7631746, 7759094, 8199403, 8595899 and 6 more]; SLC1A5 [PMID 2536298, 2581505, 7631746, 7759094, 8199403, 8595899 and 4 more]; SLC1A6 [PMID 2536298, 2581505, 7631746, 7759094, 8199403, 8595899 and 4 more]; SLC1A7 [PMID 2536298, 2581505, 7631746, 7759094, 8199403, 8595899 and 4 more]; SLC20A1 [PMID 2536298, 2581505, 7631746, 8199403, 8595899, 8815811 and 5 more]; SLC22A5 [PMID 2536298, 2581505, 7631746, 7759094, 8199403, 8595899 and 10 more]; SLC23A1 [PMID 2536298, 2581505, 7631746, 7759094, 8199403, 8595899 and 11 more]; SLC24A2 [PMID 2536298, 2581505, 7631746, 7759094, 8199403, 8595899 and 9 more]; SLC24A3 [PMID 2536298, 2581505, 7631746, 7759094, 8199403, 8595899 and 9 more]; SLC25A20 [PMID 2536298, 2581505, 7631746, 7759094, 8199403, 8595899 and 4 more]; SLC27A2 [PMID 2536298, 2581505, 7631746, 7759094, 8199403, 8595899 and 6 more].
SLC9A1 catalyses a step that precedes the step catalysed by SLC27A3 [PMID 2536298, 2581505, 7631746, 7759094, 8199403, 8595899 and 6 more]; SLC27A4 [PMID 2536298, 2581505, 7631746, 7759094, 8199403, 8595899 and 6 more]; SLC27A5 [PMID 2536298, 2581505, 7631746, 7759094, 8199403, 8595899 and 6 more]; SLC28A2 [PMID 2536298, 2581505, 7631746, 7759094, 8199403, 8595899 and 4 more]; SLC28A3 [PMID 2536298, 2581505, 7631746, 7759094, 8199403, 8595899 and 4 more]; SLC34A2 [PMID 2536298, 2581505, 7631746, 8199403, 8595899, 8815811 and 5 more]; SLC34A3 [PMID 2536298, 2581505, 7631746, 8199403, 8595899, 8815811 and 5 more]; SLC38A1 [PMID 1348489, 1376926, 2536298, 2581505, 7534987, 7631746 and 18 more]; SLC38A2 [PMID 1348489, 2536298, 2581505, 7534987, 7631746, 7759094 and 16 more]; SLC38A3 [PMID 2536298, 2581505, 7631746, 7759094, 8199403, 8595899 and 6 more]; SLC38A4 [PMID 1348489, 1376926, 2536298, 2581505, 7534987, 7631746 and 18 more]; SLC38A5 [PMID 2536298, 2581505, 7631746, 7759094, 8199403, 8595899 and 6 more]; SLC3A1 [PMID 2536298, 2581505, 7631746, 7759094, 8199403, 8595899 and 4 more]; SLC3A2 [PMID 1348489, 1376926, 2536298, 2581505, 7534987, 7631746 and 18 more]; SLC4A10 [PMID 2536298, 2581505, 7631746, 7759094, 8199403, 8595899 and 4 more]; SLC4A7 [PMID 2536298, 2581505, 7631746, 7759094, 8199403, 8595899 and 16 more]; SLC4A8 [PMID 2536298, 2581505, 7631746, 7759094, 8199403, 8595899 and 4 more]; SLC5A1 [PMID 1372904, 2490366, 2536298, 2581505, 7537337, 7631746 and 19 more]; SLC5A10 [PMID 1372904, 1415574, 2536298, 2581505, 7537337, 7631746 and 12 more]; SLC5A11 [PMID 1372904, 2536298, 2581505, 7537337, 7631746, 7759094 and 10 more]; SLC5A12 [PMID 1372904, 1415574, 2536298, 2581505, 7537337, 7631746 and 12 more]; SLC5A2 [PMID 1372904, 1415574, 2536298, 2581505, 7537337, 7631746 and 12 more]; SLC5A3 [PMID 1372904, 1415574, 2490366, 2536298, 2581505, 7537337 and 23 more]; SLC5A5 [PMID 1372904, 2490366, 2536298, 2581505, 7537337, 7631746 and 17 more]; SLC5A7 [PMID 2536298, 2581505, 7631746, 7759094, 8199403, 8595899 and 6 more].
SLC9A1 catalyses a step that precedes the step catalysed by SLC5A9 [PMID 1372904, 1415574, 2536298, 2581505, 7537337, 7631746 and 13 more]; SLC6A1 [PMID 2536298, 2581505, 7631746, 7759094, 8199403, 8595899 and 4 more]; SLC6A11 [PMID 2536298, 2581505, 7631746, 7759094, 8199403, 8595899 and 4 more]; SLC6A12 [PMID 2536298, 2581505, 7631746, 7759094, 8199403, 8595899 and 4 more]; SLC6A13 [PMID 2536298, 2581505, 7631746, 7759094, 8199403, 8595899 and 4 more]; SLC6A14 [PMID 1348489, 1376926, 2536298, 2581505, 7534987, 7631746 and 21 more]; SLC6A2 [PMID 2536298, 2581505, 7631746, 7759094, 8199403, 8595899 and 4 more]; SLC6A20 [PMID 2536298, 2581505, 7631746, 7759094, 8199403, 8595899 and 8 more]; SLC6A3 [PMID 2536298, 2581505, 7631746, 7759094, 8199403, 8595899 and 4 more]; SLC6A4 [PMID 2536298, 2581505, 7631746, 7759094, 8199403, 8595899 and 4 more]; SLC6A5 [PMID 2536298, 2581505, 7631746, 7759094, 8199403, 8595899 and 4 more]; SLC6A6 [PMID 1324004, 2206910, 2536298, 2581505, 7631746, 7759094 and 11 more]; SLC6A7 [PMID 2536298, 2581505, 7631746, 7759094, 8199403, 8595899 and 4 more]; SLC6A8 [PMID 2536298, 2581505, 7631746, 7759094, 8199403, 8595899 and 4 more]; SLC7A1 [PMID 1348489, 1376926, 2536298, 2581505, 7534987, 7631746 and 18 more]; SLC7A2 [PMID 1348489, 1376926, 2536298, 2581505, 7534987, 7631746 and 18 more]; SLC7A3 [PMID 1348489, 1376926, 2536298, 2581505, 7534987, 7631746 and 18 more]; SLC7A5 [PMID 2536298, 2581505, 7631746, 7759094, 8199403, 8595899 and 5 more]; SLC7A6 [PMID 2536298, 2581505, 7631746, 7759094, 8199403, 8595899 and 7 more]; SLC7A7 [PMID 2536298, 2581505, 7631746, 7759094, 8199403, 8595899 and 6 more]; SLC7A9 [PMID 2536298, 2581505, 7631746, 8199403, 8595899, 10444453 and 2 more]; SLC8A2 [PMID 2484986, 2536298, 2581505, 7631746, 7759094, 8199403 and 5 more]; SLC9A2 [PMID 2536298, 2581505, 7631746, 7759094, 8199403, 8595899 and 3 more]; SLC9A3 [PMID 2536298, 2581505, 7631746, 7759094, 8199403, 8595899 and 3 more]; SLC9A4 [PMID 2536298, 2581505, 7631746, 7759094, 8199403, 8595899 and 3 more].
SLC9A1 catalyses a step that precedes the step catalysed by SLC9A7 [PMID 2536298, 2581505, 7631746, 7759094, 8199403, 8595899 and 7 more]; SLC9A8 [PMID 2536298, 2581505, 7631746, 7759094, 8199403, 8595899 and 6 more].
SLC9A1 controls transport of the chemical Sodium [PMID 2536298, 2581505, 7631746, 7759094, 8199403, 8595899 and 3 more]; ammonium [PMID 2536298, 2581505, 7631746, 8199403, 8595899, 10444453 and 1 more].